Target: MAGEA3
Organism: Homo sapiens
Identifier: P43357
Protein name: Melanoma-associated antigen 3

Regulation collected from pathway and interaction resources:
1. CRBN+CUL4A+DDB1+RBX1 complex inhibits MAGEA3 [SIGNOR; PMID 31267705]
2. DCAF12 (DDB1- and CUL4-associated factor 12) inhibits MAGEA3 [BioGRID, SIGNOR; PMID 31267705]
3. MYC (Myc proto-oncogene protein) induces transcription of MAGEA3 [DoRothEA-A, ENCODE-distal, HTRI, HTRIdb, RegNetwork, TRED, DoRothEA confidence A; PMID 12695333]
4. hsa-miR-34a targets the mRNA of MAGEA3 [miRTarBase; PMID 21177782]
5. Binding partners, no direction known: BACC1 [HINT, HuRI, IntAct; PMID 33961781, 32296183]; HTT [HINT, SPIKE; PMID 9700202, 16713569]; STAMBPL1 [HINT, HuRI, IntAct; PMID 33961781, 32296183]

Intercellular roles and location: intracellular